MNXR186898: reaction in the MetaNetX namespace

Reaction: Excited-GFP = GFP + hn
Not balanced or not checked.

The same reaction in each source database:
- ModelSEED rxn46486: Excited-GFP = hn + GFP
